A compound

Properties
- Formula: C11H17NO
- Exact mass: 179.1310
- Mol weight: 179.26

Classification
- Narcotics and psychotropics in Japan [br08308.html] > Narcotics by Cabinet Order Article 1 (163 substances)

Name of this compound: p-Methoxymethamphetamine
KEGG compound C22810
Also called: 1-(4-Methoxyphenyl)-N-methylpropan-2-amine

Cross-references
- CAS: 22331-70-0
- PubChem: 497620165
